MNXR163215: UDP-3-O-acetylglucosamine deacetylase (Synechococcus elongatus 7942)

Reaction: UDP-3-O-(3-hydroxyhexadecanoyl)-N-acetylglucosamine + H2O = UDP-3-O-(3-hydroxyhexadecanoyl)-D-glucosamine + acetate
Not balanced or not checked.

The same reaction in each source database:
- BiGG UHGADA2 (UDP-3-O-acetylglucosamine deacetylase (Synechococcus elongatus 7942)): Acetate + UDP-3-O-(3-hydroxyhexadecanoyl)-D-glucosamine = H2O H2O + UDP-3-O-(3-hydroxyhexadecanoyl)-N-acetylglucosamine
